NSAID induced PTGS1 inactivation to gastric ulcer
Adverse outcome pathway 227, AOP-Wiki

Events in order:
1. Molecular initiating event: Reduced, PTGS1 function [molecular level]
2. Key event: Reduced, platelet aggregation [tissue level]
3. Key event: Decreased, mucosal blood flow [tissue level]
4. Key event: Decreased, mucous [tissue level]
5. Key event: Decreased, bicarbonate [tissue level]
6. Key event: Reduced, mucosal defense [tissue level]
7. Adverse outcome: Activated, gastric ulcer formation [organ level]

Causal links:
- Reduced, PTGS1 function leads to Reduced, platelet aggregation (adjacent)
- Reduced, PTGS1 function leads to Decreased, mucosal blood flow (adjacent)
- Reduced, PTGS1 function leads to Decreased, mucous (adjacent)
- Reduced, PTGS1 function leads to Decreased, bicarbonate (adjacent)
- Reduced, platelet aggregation leads to Activated, gastric ulcer formation (adjacent)
- Decreased, mucosal blood flow leads to Reduced, mucosal defense (adjacent)
- Decreased, mucous leads to Reduced, mucosal defense (adjacent)
- Decreased, bicarbonate leads to Reduced, mucosal defense (adjacent)
- Reduced, mucosal defense leads to Activated, gastric ulcer formation (adjacent)

Prototypical stressors: NSAID (Nonsteroidal anti-inflammatory drug) inhibits PTGS1